Pathway figure: Ferroptosis in a cell
Paper: The Mechanism of Ferroptosis and Applications in Tumor Treatment. Xinyue Lin, et al. Front Pharmacol. 2020;11:1061. PMC7388725, F1
Text mining of the figure suggests these Homo sapiens genes: GLS2, GCLC, GSS, CBS, KLHL27, HMGCR, ADA, ACSL4, LPCAT3, STEAP3, NCOA4, TF

Caption: Mechanisms of ferroptosis in a cell. (A) The regulation of amino acid metabolism can be divided into glutathione consumption and reduced activity or abundance of GPX4. The decomposition of glutamine, the availability of cysteine is reduced, and the high concentration of glutamic acid outside the cell can affect the synthesis of glutathione and Eventually trigger ferroptosis through a series of effects. Methionine uses the transsulfation pathway to synthesize cysteine to avoid Xc-system effects that can affect ferroptosis. The sec-tRNA and CoQ10 produced in the mevalonate pathway can also affect ferroptosis. (B) Lipid metabolism can play a role in ferroptosis through both enzymatic and nonenzymatic pathways. (C) Ferritin autophagy, iron input and output, etc. can use Fenton reaction or Fenton-like reaction to trigger lipid peroxidation and ferroptosis. Transcription factor Nrf2 is also involved (SLC7A11, the glutamate/cystine antiporter solute carrier family 7 member 11; SLC3A2, the glutamate/cystine antiporter solute carrier family 3 member 2; GSL2, glutaminase 2; GOT1, glutamic-oxaloacetic transaminase 1; GSH, glutathione; CBS, cystathionine β-synthase; GCLC, glutamate-cysteine ligase; GSS, glutathione synthetase; GR, glutathione reductase; GPX4, glutathione peroxidases 4; RSL3, Ras-selective lethal small molecule 3; ACSL4, acyl-CoA synthetase long-chain family member 4; LPCAT3, lysophosphatidylcholine acyltransferase 3; LOXs, lipoxygenases; PUFAs, polyunsaturated fatty acids; LIP, labile iron pool; DMT1, divalent metal transporter 1; HMGCR, HMG-CoA reductase; SQS, squalene synthase; IPP, isopentenyl pyrophosphate; ROS, reactive oxygen species; NCOA4. nuclear receptor coactivator 4; FIN56. ferroptosis-inducing agents 56.)
